MTORC1 signaling and genetic mutations at specific sites in the pathway
Early Progenitor Cell Marker Expression Distinguishes Type II from Type I Focal Cortical Dysplasias. Ksenia A. Orlova, et al. J Neuropathol Exp Neurol. ;69(8):850-863. PMC3474261, F1

Schematic of mTORC1 signaling and genetic mutations at specific sites in the pathway. Cytoplasmic mTOR signaling is activated in normal cells by growth factors and nutrients. Loss-of-function mutations in either TSC1 or TSC2 lead to constitutive mTORC1 signaling and cause tuberous sclerosis complex (TSC). Loss-of-function deletions in STRADa cause polyhydramnios, megalencephaly, symptomatic epilepsy syndrome (PS) and result in hypoactivation of the TSC1:TSC2 complex and enhanced mTORC1 signaling. Hyperactive mTORC1 signaling results in enhanced S6K1 and S6 phosphorylation, leading to increased cell size, such as balloon cells (BCs) and giant cells (GCs). mTORC1 mediated inhibition of 4E-BP1 results in enhanced translation of c-Myc, which in turn translocates into the nucleus to regulate expression of Octamer-4 (Oct-4), sex-determining region Y box 2 (SOX2), and nestin, perhaps conferring an immature cellular phenotype on many type II focal cortical dysplasia (FCD) cells. The molecular event causing sporadic FCD type II has yet to be identified but the phenotypic and histological similarities between sporadic FCD II, PS, and TSC suggest that sporadic FCD type II may be caused by dysfunction of an mTORC1 regulatory gene.

Text mining of the figure suggests these Homo sapiens genes: MTOR, PDK1, TSC2, RHEB, TSC1, EIF4E, SOX2
Text mining of the figure suggests these Mus musculus genes: Mtor, Pdk1, Ps, Tsc2, Rheb, Tsc1, Eif4e, Myc, Sox2
